Pathway figure: Mixed U-5C-4CR/Ugi-4CR strategy derived macrocycle synthesis pathway
Paper: Artificial Macrocycles. Eman M. M. Abdelraheem, et al. Synlett. 2018 Jun;29(9):1136-1151. PMC6660156, Scheme 18
Candidate Homo sapiens genes, from OCR of the figure and alias matching: DCC
